Automatic matches of the figure's words to Homo sapiens gene names (unchecked): ATP8A2, WDTC1, BRCA2, FANCD2, PSEN1

Caption: Proposed degradation pathway of DTDP. Initial cleavage by a dihydrolipoamide dehydrogenase (step I) yields two molecules of 3MP, which are further oxygenated by a dioxygenase (step II), yielding 3SP. The latter is activated to the corresponding CoA thioester by SucCD (step III), as shown in the present study. The next step is most probably the dehydrogenation of 3-sulfinopropionyl-CoA by an acyl-CoA-dehydrogenase homologue (step IV) in an FAD-dependent step. The sulfur moiety of the dehydrogenation product, 3-sulfino-2,3-dehydropropionyl-CoA, is putatively removed by an enzymatic or an autocatalytic reaction. Propionyl-CoA subsequently enters the central metabolism via the methyl citric acid cycle.
Paper: Novel Reaction of Succinyl Coenzyme A (Succinyl-CoA) Synthetase: Activation of 3-Sulfinopropionate to 3-Sulfinopropionyl-CoA in Advenella mimigardefordensis Strain DPN7T during Degradation of 3,3′-Dithiodipropionic Acid  . Marc Schürmann, et al. J Bacteriol. 2011 Jun;193(12):3078-3089. PMC3133201, F9
Pathway figure: Proposed degradation pathway of DTDP
